A lipid-related gene of Rattus norvegicus (LIPID MAPS Proteome Database).

EC Number: 3.1.3.25
Summary: enzyme which controls the levels of brain inositol [RGD, Feb 2006]
Catalytic Activity: Alpha-D-galactose 1-phosphate + H(2)O = D- galactose + phosphate
Catalytic Activity: Myo-inositol phosphate + H(2)O = myo-inositol + phosphate
Cofactor: Name=Mg(2+); Xref=ChEBI:CHEBI:18420; Evidence= ;
Enzyme Regulation: Activity with myo-inositol monophosphate and D- galactose 1-phosphate is inhibited by Li(+), Ca(2+) and Mn(2+), but also by Mg(2+) at concentrations above 3 mM
Function: Responsible for the provision of inositol required for synthesis of phosphatidylinositol and polyphosphoinositides and has been implicated as the pharmacological target for lithium action in brain. Has broad substrate specificity and can use myo- inositol 1,3-diphosphate, myo-inositol 1,4-diphosphate, scyllo- inositol-phosphate, glucose-1-phosphate, glucose-6-phosphate, fructose-1-phosphate, beta-glycerophosphate, and 2'-AMP as substrates (By similarity). Is equally active with myo-inositol monophosphate and D-galactose 1-phosphate
Pathway: Polyol metabolism; myo-inositol biosynthesis; myo- inositol from D-glucose 6-phosphate: step 2/2.
Similarity: Belongs to the inositol monophosphatase family
Subcellular Location: Cytoplasm .
Subunit: Homodimer
Tissue Specificity: Ubiquitous
KEGG pathways: Inositol phosphate metabolism; Inositol phosphate metabolism, Ins(1,3,4,5)P4 => Ins(1,3,4)P3 => myo-inositol; Metabolic pathways; Phosphatidylinositol signaling system
GO function: inositol monophosphate 1-phosphatase activity (IDA); inositol monophosphate 3-phosphatase activity (IEA); inositol monophosphate 4-phosphatase activity (IEA); inositol monophosphate phosphatase activity (IDA); lithium ion binding (IDA); magnesium ion binding (IDA); manganese ion binding (IDA)
GO process: inositol biosynthetic process (IEA); inositol phosphate dephosphorylation (IDA); phosphatidylinositol biosynthetic process (IMP); phosphatidylinositol phosphorylation (IEA); response to lithium ion (IEP)
GO component: axon (IDA); cytoplasm (IEA); neuronal cell body (IDA)
Domains: Inositol monophosphatase, Lithium-sensitive; Inositol monophosphatase, conserved site; Inositol monophosphatase, metal-binding site; Inositol_monophosphatase

The entry described above is Impa1, Inositol (myo)-1(or 4)-monophosphatase 1 (Rattus norvegicus).